Receptor: TLR1
Organism: Homo sapiens
Protein name: Toll-like receptor 1

Ligands in cell-cell communication lists:
BGN (Biglycan): listed by CellTalkDB, EMBRACE (via LIANA), LIANA consensus, LRdb, NicheNet v2, OmniPath ligrecextra, Ramilowski 2015, iTALK; putative; PMID 32196115
VCAN (Versican core protein): listed by CellTalkDB, EMBRACE (via LIANA), LIANA consensus, LRdb, OmniPath ligrecextra, Ramilowski 2015, iTALK; putative; PMID 32196115
HSP90B1 (Endoplasmin): listed by CellTalkDB, LRdb, OmniPath ligrecextra, iTALK; PMID 32196115, 11584270
CD14 (Monocyte differentiation antigen CD14): listed by CellTalkDB, LIANA consensus; PMID 15714590
24-Epibrassinolide: listed by MetaLinksDB; metabolite binding; score 360
ADP: listed by MetaLinksDB; metabolite binding; score 360
Adenosine triphosphate: listed by MetaLinksDB; metabolite binding; score 562
Glycerol: listed by MetaLinksDB; metabolite binding; score 353
HMGB1 (High mobility group protein B1): listed by NicheNet v1; predicted
L-Fucose: listed by MetaLinksDB; metabolite binding; score 510
PG(16:0/18:0): listed by MetaLinksDB; metabolite binding; score 586
Polyethylene glycol: listed by MetaLinksDB; metabolite binding; score 462
Sodium: listed by MetaLinksDB; metabolite binding; score 382; score 385